A biosynthetic gene cluster
Organism: Aspergillus niger (NCBI taxon 5061)
Biosynthetic class: PKS, Iterative type I
Locus: JN257714.1. Evidence linking the locus to the compound: Heterologous expression; Gene expression correlated with compound production
Annotation: completeness complete, quality questionable.

Genes, in cluster order
adaR (AEN83885.1; 777 aa, + strand): AdaR
adaD (AEN83886.1; 249 aa, - strand): O-methyltransferase. role: tailoring (shown by knock-out; heterologous expression)
adaC (AEN83887.1; 414 aa, + strand): AdaC. predicted role: other
adaB (AEN83888.1; 317 aa, - strand): metallo-beta-lactamase-like thioesterase/Claisen cyclase. role: scaffold biosynthesis (shown by knock-out; heterologous expression; activity assay)
adaA (AEN83889.1; 1793 aa, + strand): AdaA. predicted role: biosynthetic; domain order SAT - PKS_KS(Iterative-KS) - PKS_AT - PT - ACP

References: PMID 21866960, PMID 7490206, PMID 7490207

This cluster makes TAN-1612, 1-(2,3,5,10-tetrahydroxy-7-methoxy-4-oxo-1,2,3,4-tetrahydroanthracen-2-yl)pentane-2,4-dione, desmethyl TAN-1612 (MIBiG BGC0000156).

Compounds
TAN-1612: C21H18O9, 414.0951 Da; SMILES CC(=O)C1=C(C2(C(=O)C3=C(CC2(CC1=O)O)C=C4C=C(C=C(C4=C3O)O)OC)O)O; bioactivity: inhibitor; database ids pubchem:9887988, chemspider:8063660
1-(2,3,5,10-tetrahydroxy-7-methoxy-4-oxo-1,2,3,4-tetrahydroanthracen-2-yl)pentane-2,4-dione: C20H20O8, 388.1158 Da; SMILES O=C1C2=C(O)C3=C(O)C=C(OC)C=C3C=C2CC(CC(CC(C)=O)=O)(O)C1O
desmethyl TAN-1612: C20H16O9, 400.0794 Da; SMILES O=C1C2=C(O)C3=C(O)C=C(O)C=C3C=C2CC4(O)C1(O)C(C(C(C)=O)=C(O)C4)=O